Protein: Terf2 (telomeric repeat binding factor 2)
Species: Mus musculus
Database: PhosphoSitePlus regulatory sites
Protein type: DNA repair, damage; DNA-binding
UniProt: O35144

Modified sites with a known effect (1):
- S367 phosphorylation: ANLASPSsPAHKHKR | function: molecular association, regulation | process: cell cycle regulation | protein binding: RTEL1 (disrupted) | PMID 31723267
